Organism: Arabidopsis thaliana
Assembly: Heterooctamer

Components:
1. PAT1H1 (Protein PAT1 homolog 1, UniProt F4J077), 1 copy
2. LSM4 (Sm-like protein LSM4, UniProt F4K4E3), 1 copy
3. LSM2 (Sm-like protein LSM2, UniProt Q1H595), 1 copy
4. LSM1B (Sm-like protein LSM1B, UniProt Q8LFL8), 1 copy
5. LSM3B (Sm-like protein LSM3B, UniProt Q9C6K5), 1 copy
6. LSM5 (Sm-like protein LSM5, UniProt Q9FKB0), 1 copy
7. LSM6A (Sm-like protein LSM6A, UniProt Q9M1Z3), 1 copy
8. LSM7 (Sm-like protein LSM7, UniProt Q9SI54), 1 copy

Evidence: biological system reconstruction evidence based on inference from background scientific knowledge used in manual assertion (ECO:0005547)
References: PMID 25603932, PMID 23620288, PMID 23221597

Complex: LSM1-7-PAT1 complex, variant LSM1B-LSM3B-LSM6A-PAT1H1
Complex Portal accession: CPX-1397

A cytoplasmic complex essential for P-body formation and deadenylation-dependent decapping of mRNA thereby regulating mRNA decay and subsequent degradation by the 5-to-3-prime pathway. Loss of LMS1 subunits leads to a range of severe developmental abnormalities.

Properties: Based on data from mammalian and yeast orthologues the LSM1-7 ring forms first and subsequently binds Pat1 and the relevant mRNA. Arabidopsis has 2 loci for LSM1, LSM3 & LSM6 each and 3 for PAT1 resulting in a large range of variants.

Gene Ontology: P-body (GO:0000932); mRNA binding (GO:0003729); deadenylation-dependent decapping of nuclear-transcribed mRNA (GO:0000290); Lsm1-7-Pat1 complex (GO:1990726)